Signaling Pathway and Transcriptional Regulation in Osteoblasts during Bone Healing: Direct Involvement of Hydroxyapatite as a Biomaterial
Signaling Pathway and Transcriptional Regulation in Osteoblasts during Bone Healing: Direct Involvement of Hydroxyapatite as a Biomaterial. Junaidi Khotib, et al. Pharmaceuticals (Basel). 2021 Jul;14(7):615. PMC8308723, F1

Potential mechanism of the HA-induced signaling pathway. The HA crystals may act as ligands which activate particular signaling receptors and increase the expression of osteogenic transcription factors, indicating osteogenic differentiation.

Automatic matches of the figure's words to Homo sapiens gene names (unchecked): SMAD5, SMAD1, SMAD4, RUNX2, CTNNB1
